# Hydrocodone (INN)
KEGG drug D08045
Also called: Dihydrocodeinone

Properties:
- Formula: C18H21NO3
- Exact mass: 299.1521
- Mol weight: 299.36

Efficacy:
- Antitussive, Opioid receptor agonist

Targets:
- OPRM1

Pathways of the targets:
- Neuroactive ligand-receptor interaction (hsa04080)

Metabolism:
- Enzyme: CYP3A4; CYP2D6, CYP2B6, CYP2C19

Class:
- Neuropsychiatric agent
- DG01564  Opioid receptor agonist
- DG01563  mu-Opioid receptor agonist
- Metabolizing enzyme substrate
- DG02919  CYP2B6 substrate
- DG01639  CYP2C19 substrate
- DG01644  CYP2D6 substrate
- DG01633  CYP3A/CYP3A4 substrate
- DG02913  CYP3A4 substrate

Classification:
- Anatomical Therapeutic Chemical (ATC) classification > R RESPIRATORY SYSTEM > R05 COUGH AND COLD PREPARATIONS > R05D COUGH SUPPRESSANTS, EXCL. COMBINATIONS WITH EXPECTORANTS > R05DA Opium alkaloids and derivatives > R05DA03 Hydrocodone
- Drug groups > Neuropsychiatric agent > DG01564  Opioid receptor agonist > DG01563  mu-Opioid receptor agonist > DG01075  Hydrocodone
- Drug groups > Metabolizing enzyme substrate > DG02919  CYP2B6 substrate > DG01075  Hydrocodone
- Drug groups > Metabolizing enzyme substrate > DG01639  CYP2C19 substrate > DG01075  Hydrocodone
- Drug groups > Metabolizing enzyme substrate > DG01644  CYP2D6 substrate > DG01075  Hydrocodone
- Drug groups > Metabolizing enzyme substrate > DG01633  CYP3A/CYP3A4 substrate > DG02913  CYP3A4 substrate > DG01075  Hydrocodone
- Target-based classification of drugs > G Protein-coupled receptors > Rhodopsin family > Opioid > OPRM1
- Drug metabolizing enzymes and transporters [br08309.html] > Drug metabolizing enzymes
- Prodrugs [br08324.html]
- Narcotics and psychotropics in Japan [br08308.html] > Narcotics by Control Act Article 2 Table 1 (76 substances)

Comment:
- Opium alkaloid
- Same as: C08024
- ATC code: R05DA03
- Chemical structure group: DG01075
- Product (DG01075): D03725<US>
- Product (mixture): D11075<US> D11076<US>

Cross-references:
- CAS: 125-29-1
- PubChem: 96024738
- ChEBI: 5779
- LigandBox: D08045
- J-GLOBAL: J5.369D
